# Hexahydroxydiphenic acid <=> Ellagic acid + 2 H2O
KEGG reaction R13525

Equation:
Hexahydroxydiphenic acid <=> Ellagic acid + 2 H2O

Compounds:
  H2O (C00001, H2O)
  Ellagic acid (C10788, C14H6O8)
  Hexahydroxydiphenic acid (C23062, C14H10O10)

Enzymes:
  ellagitannin acyl hydrolase (EC 3.1.1.124)

Comment:
  spontaneous
  the second step of two-step reaction (see R13523, R13524+R13525)
